Cottret2010_S_muelleri_Met_Net (BioModels MODEL1011080000) (part 2 of 2)

Publication: PMID 20838465

This is metabolic network reconstruction of Sulcia muelleri described in the article
Graph-Based Analysis of the Metabolic Exchanges between Two Co-Resident Intracellular Symbionts, Baumannia cicadellinicola and Sulcia muelleri, with Their Insect Host, Homalodisca coagulata.
Cottret L, Milreu PV, Acuña V, Marchetti-Spaccamela A, Stougie L, Charles H, Sagot MF. PLoS Comput Biol. 2010 Sep 2;6(9). pii: e1000904. PMID: 20838465 , DOI: 10.1371/journal.pcbi.1000904
Abstract:
Endosymbiotic bacteria from different species can live inside cells of the same eukaryotic organism. Metabolic exchanges occur between host and bacteria but also between different endocytobionts. Since a complete genome annotation is available for both, we built the metabolic network of two endosymbiotic bacteria, Sulcia muelleri and Baumannia cicadellinicola, that live inside specific cells of the sharpshooter Homalodisca coagulata and studied the metabolic exchanges involving transfers of carbon atoms between the three. We automatically determined the set of metabolites potentially exogenously acquired (seeds) for both metabolic networks. We show that the number of seeds needed by both bacteria in the carbon metabolism is extremely reduced. Moreover, only three seeds are common to both metabolic networks, indicating that the complementarity of the two metabolisms is not only manifested in the metabolic capabilities of each bacterium, but also by their different use of the same environment. Furthermore, our results show that the carbon metabolism of S. muelleri may be completely independent of the metabolic network of B. cicadellinicola. On the contrary, the carbon metabolism of the latter appears dependent on the metabolism of S. muelleri, at least for two essential amino acids, threonine and lysine. Next, in order to define which subsets of seeds (precursor sets) are sufficient to produce the metabolites involved in a symbiotic function, we used a graph-based method, PITUFO, that we recently developed. Our results highly refine our knowledge about the complementarity between the metabolisms of the two bacteria and their host. We thus indicate seeds that appear obligatory in the synthesis of metabolites are involved in the symbiotic function. Our results suggest both B. cicadellinicola and S. muelleri may be completely independent of the metabolites provided by the co-resident endocytobiont to produce the carbon backbone of the metabolites provided to the symbiotic system (ie., thr and lys are only exploited by B. cicadellinicola to produce its proteins).
This model was downloaded as a supplement to the article. The id of the Aspartate aminotransferase reactions, ASPAMINOTRANS__45__RXN, was duplicated and had to be changed to ASPAMINOTRANS__45__RXN_a and ASPAMINOTRANS__45__RXN_b, indicating reactions associated witht the genes GO2720342 and SMGWSS_210_aspC, respectively, to make the model valid SBML.

28. Threonine dehydratase: L-threonine => ammonia + 2-oxobutanoate
   GENE_ASSOCIATION: ( SMGWSS_261_ilvA ) PROTEIN_ASSOCIATION: ( threonine dehydratase ) PROTEIN_CLASS: 4.3.1.19 SUBSYSTEM: superpathway of leucine, valine, and isoleucine biosynthesis SUBSYSTEM: isoleucine biosynthesis from threonine SUBSYSTEM: isoleucine biosynthesis I SIDE: AMMONIA GENERIC: false TYPE: small HOLE: false
29. shikimate-kinase: shikimate + ATP => ADP + shikimate-3-phosphate
   GENE_ASSOCIATION: ( SMGWSS_119_aroK ) PROTEIN_ASSOCIATION: ( shikimate kinase ) PROTEIN_CLASS: 2.7.1.71 SUBSYSTEM: chorismate biosynthesis SIDE: ATP SIDE: ADP COFACTOR: ATP COFACTOR: ADP GENERIC: false TYPE: small HOLE: false
30. 1-pyrroline-5-carboxylate dehydrogenase: NAD+ + 2 H2O + pyrroline 5-carboxylate => L-glutamate + NADH
   GENE_ASSOCIATION: ( SMGWSS_249_putA ) PROTEIN_ASSOCIATION: ( putative delta-1-pyrroline-5-carboxylate dehydrogenase//1-pyrroline-5-carboxylate dehydrogenase ) PROTEIN_CLASS: 1.5.1.12 SUBSYSTEM: proline degradation I SUBSYSTEM: arginine degradation I (arginase pathway) SIDE: NAD SIDE: WATER SIDE: NADH COFACTOR: NAD COFACTOR: NADH GENERIC: false TYPE: small HOLE: false
31. NA: H2O + N-acetyl-L-citrulline => citrulline + acetate
   GENE_ASSOCIATION: ( SMGWSS_116 ) PROTEIN_ASSOCIATION: ( putative acetylornithine deacetylase (argE)/succinyl-diaminopimelate desuccinylase (dapE) ) PROTEIN_CLASS: 3.5.1.16 SUBSYSTEM: arginine biosynthesis III SIDE: WATER SIDE: ACET GENERIC: false TYPE: small HOLE: false
32. Acetylornithine deacetylase: H2O + N-acetyl-L-ornithine => acetate + L-ornithine
   GENE_ASSOCIATION: ( SMGWSS_116 ) PROTEIN_ASSOCIATION: ( putative acetylornithine deacetylase (argE)/succinyl-diaminopimelate desuccinylase (dapE) ) PROTEIN_CLASS: 3.5.1.16 SUBSYSTEM: ornithine biosynthesis SUBSYSTEM: arginine biosynthesis I SIDE: WATER SIDE: ACET GENERIC: false TYPE: small HOLE: false
33. Aspartate aminotransferase: 2-ketoglutarate + L-aspartate <=> oxaloacetate + L-glutamate
   GENE_ASSOCIATION: ( SMGWSS_210_aspC ) PROTEIN_ASSOCIATION: ( putative aspartate aminotransferase ) PROTEIN_CLASS: 2.6.1.1 SUBSYSTEM: aspartate degradation I SUBSYSTEM: superpathway of lysine, threonine and methionine biosynthesis I SUBSYSTEM: threonine biosynthesis SUBSYSTEM: aspartate biosynthesis SUBSYSTEM: isoleucine biosynthesis I SIDE: _2__45__KETOGLUTARATE COFACTOR: _2__45__KETOGLUTARATE COFACTOR: L__45__ASPARTATE COFACTOR: OXALACETIC_ACID COFACTOR: GLT GENERIC: false TYPE: small HOLE: false
34. Aspartate kinase: L-aspartate + ATP => ADP + L-aspartyl-4-phosphate
   GENE_ASSOCIATION: ( SMGWSS_141_thrA ) or ( SMGWSS_038_lysC ) PROTEIN_ASSOCIATION: ( aspartokinase/homoserine dehydrogenase ) or ( putative aspartate kinase ) PROTEIN_CLASS: 2.7.2.4 SUBSYSTEM: lysine biosynthesis I SUBSYSTEM: superpathway of lysine, threonine and methionine biosynthesis I SUBSYSTEM: homoserine biosynthesis SUBSYSTEM: threonine biosynthesis SUBSYSTEM: isoleucine biosynthesis I SIDE: ATP SIDE: ADP COFACTOR: ATP COFACTOR: ADP GENERIC: false TYPE: small HOLE: false
35. NA: demethylmenaquinone-8 + S-adenosyl-L-methionine => S-adenosyl-L-homocysteine + menaquinone-8
   GENE_ASSOCIATION: ( SMGWSS_216_ubiE ) PROTEIN_ASSOCIATION: ( ubiquinone/menaquinone biosynthesis methyltransferase ) PROTEIN_CLASS: 2.1.1.- SUBSYSTEM: menaquinone biosynthesis SIDE: S__45__ADENOSYLMETHIONINE SIDE: ADENOSYL__45__HOMO__45__CYS COFACTOR: S__45__ADENOSYLMETHIONINE COFACTOR: ADENOSYL__45__HOMO__45__CYS GENERIC: false TYPE: small HOLE: false
36. Succinyldiaminopimelate aminotransferase: L-glutamate + N-succinyl-2-amino-6-ketopimelate => 2-ketoglutarate + N-succinyl-L,L-2,6-diaminopimelate
   GENE_ASSOCIATION: ( SMGWSS_111_argD ) PROTEIN_ASSOCIATION: ( acetylornithine aminotransferase ) PROTEIN_CLASS: 2.6.1.17 SUBSYSTEM: lysine biosynthesis I SUBSYSTEM: superpathway of lysine, threonine and methionine biosynthesis I SIDE: GLT SIDE: _2__45__KETOGLUTARATE COFACTOR: GLT COFACTOR: _2__45__KETOGLUTARATE GENERIC: false TYPE: small HOLE: false
37. Acetolactate synthase: 2 pyruvate => CO2 + 2-acetolactate
   GENE_ASSOCIATION: ( SMGWSS_264_ilvB ) or ( SMGWSS_263_ilvN ) PROTEIN_ASSOCIATION: ( putative acetolactate synthase large subunit ) or ( putative acetolactate synthase small subunit ) PROTEIN_CLASS: 2.2.1.6 SUBSYSTEM: superpathway of leucine, valine, and isoleucine biosynthesis SUBSYSTEM: valine biosynthesis SIDE: CARBON__45__DIOXIDE GENERIC: false TYPE: small HOLE: false
38. Homoserine dehydrogenase: H+ + L-aspartate-semialdehyde + NAD(P)H => NAD(P)+ + homoserine
   GENE_ASSOCIATION: ( SMGWSS_141_thrA ) PROTEIN_ASSOCIATION: ( aspartokinase/homoserine dehydrogenase ) PROTEIN_CLASS: 1.1.1.3 SUBSYSTEM: superpathway of lysine, threonine and methionine biosynthesis I SUBSYSTEM: homoserine biosynthesis SUBSYSTEM: threonine biosynthesis SUBSYSTEM: isoleucine biosynthesis I SIDE: PROTON SIDE: NADH__45__P__45__OR__45__NOP SIDE: NAD__45__P__45__OR__45__NOP COFACTOR: NADH__45__P__45__OR__45__NOP COFACTOR: NAD__45__P__45__OR__45__NOP GENERIC: true TYPE: small HOLE: false
39. NA: NAD(P)+ + pyrroline 5-carboxylate + H2O => H+ + NAD(P)H + L-glutamate
   GENE_ASSOCIATION: ( SMGWSS_249_putA ) PROTEIN_ASSOCIATION: ( putative delta-1-pyrroline-5-carboxylate dehydrogenase//1-pyrroline-5-carboxylate dehydrogenase ) PROTEIN_CLASS: 1.5.1.12 SIDE: NAD__45__P__45__OR__45__NOP SIDE: WATER SIDE: PROTON SIDE: NADH__45__P__45__OR__45__NOP COFACTOR: NAD__45__P__45__OR__45__NOP COFACTOR: NADH__45__P__45__OR__45__NOP GENERIC: true TYPE: small HOLE: false
40. Homoserine kinase: homoserine + ATP => O-phospho-L-homoserine + ADP
   GENE_ASSOCIATION: ( SMGWSS_140_thrB ) PROTEIN_ASSOCIATION: ( homoserine kinase ) PROTEIN_CLASS: 2.7.1.39 SUBSYSTEM: threonine biosynthesis from homoserine SUBSYSTEM: superpathway of lysine, threonine and methionine biosynthesis I SUBSYSTEM: threonine biosynthesis SUBSYSTEM: isoleucine biosynthesis I SIDE: ATP SIDE: ADP COFACTOR: ATP COFACTOR: ADP GENERIC: false TYPE: small HOLE: false
41. Ketol-acid reductoisomerase: NADPH + 2-aceto-2-hydroxy-butyrate => NADP+ + 2,3-dihydroxy-3-methylvalerate
   GENE_ASSOCIATION: ( SMGWSS_262_ilvC ) PROTEIN_ASSOCIATION: ( ketol-acid reductoisomerase ) PROTEIN_CLASS: 1.1.1.86 SUBSYSTEM: superpathway of leucine, valine, and isoleucine biosynthesis SUBSYSTEM: isoleucine biosynthesis from threonine SUBSYSTEM: isoleucine biosynthesis I SIDE: NADPH SIDE: NADP COFACTOR: NADPH COFACTOR: NADP GENERIC: false TYPE: small HOLE: false
42. N-acetyl-γ-glutamyl-phosphate reductase: NADPH + N-acetylglutamyl-phosphate => phosphate + NADP+ + N-acetyl-L-glutamate 5-semialdehyde
   GENE_ASSOCIATION: ( SMGWSS_110_argC ) PROTEIN_ASSOCIATION: ( N-acetyl-gamma-glutamyl-phosphate reductase (AGPR) (N- acetyl-glutamate semialdehyde dehydrogenase) (NAGSA dehydrogenase)//N-ACETYLGLUTPREDUCT-RXN//N-acetyl-gamma-glutamyl-phosphate reductase ) PROTEIN_CLASS: 1.2.1.38 SUBSYSTEM: ornithine biosynthesis SUBSYSTEM: arginine biosynthesis I SUBSYSTEM: arginine biosynthesis III SUBSYSTEM: arginine biosynthesis II (acetyl cycle) SIDE: NADPH SIDE: __124__Pi__124__ SIDE: NADP COFACTOR: NADPH COFACTOR: NADP GENERIC: false TYPE: small HOLE: false
43. NA: carbamoyl-phosphate + N-acetyl-L-ornithine => N-acetyl-L-citrulline + phosphate
   GENE_ASSOCIATION: ( SMGWSS_114_argF ) PROTEIN_ASSOCIATION: ( putative ornithine carbamoyltransferase ) PROTEIN_CLASS: 2.1.3.9 SUBSYSTEM: arginine biosynthesis III SIDE: __124__Pi__124__ GENERIC: false TYPE: small HOLE: false
44. NA: indole-3-glycerol-phosphate => D-glyceraldehyde-3-phosphate + indole
   GENE_ASSOCIATION: ( SMGWSS_121_trpA ) PROTEIN_ASSOCIATION: ( Tryptophan synthase alpha chain//TRYPSYN-RXN//Tryptophan synthase ) PROTEIN_CLASS: NA SUBSYSTEM: tryptophan biosynthesis SIDE: GAP GENERIC: false TYPE: small HOLE: false
45. Shikimate 5-dehydrogenase: 3-dehydro-shikimate + NADPH => shikimate + NADP+
   GENE_ASSOCIATION: ( SMGWSS_180_aroE ) PROTEIN_ASSOCIATION: ( putative shikimate 5-dehydrogenase ) PROTEIN_CLASS: 1.1.1.25 SUBSYSTEM: chorismate biosynthesis SIDE: NADPH SIDE: NADP COFACTOR: NADPH COFACTOR: NADP GENERIC: false TYPE: small HOLE: false
46. Amino-acid N-acetyltransferase: acetyl-CoA + L-glutamate => coenzyme A + N-acetyl-L-glutamate
   GENE_ASSOCIATION: ( SMGWSS_109 ) PROTEIN_ASSOCIATION: ( putative argininosuccinate synthase (argG)/acetyltransferase activity of N-acetylglutamate synthase (argA) ) PROTEIN_CLASS: 2.3.1.1 SUBSYSTEM: ornithine biosynthesis SUBSYSTEM: arginine biosynthesis I SUBSYSTEM: arginine biosynthesis III SUBSYSTEM: arginine biosynthesis II (acetyl cycle) SIDE: ACETYL__45__COA SIDE: CO__45__A COFACTOR: ACETYL__45__COA COFACTOR: CO__45__A GENERIC: false TYPE: small HOLE: false
47. 2-isopropylmalate synthase: H2O + acetyl-CoA + 2-keto-isovalerate => coenzyme A + 2-isopropylmalate
   GENE_ASSOCIATION: ( SMGWSS_043_leuA ) PROTEIN_ASSOCIATION: ( 2-isopropylmalate synthase ) PROTEIN_CLASS: 2.3.3.13 SUBSYSTEM: superpathway of leucine, valine, and isoleucine biosynthesis SUBSYSTEM: leucine biosynthesis SIDE: WATER SIDE: ACETYL__45__COA SIDE: CO__45__A COFACTOR: ACETYL__45__COA COFACTOR: CO__45__A GENERIC: false TYPE: small HOLE: false
48. 3-isopropylmalate dehydratase: isopropylmaleate + H2O => 3-isopropylmalate
   GENE_ASSOCIATION: ( SMGWSS_042_leuC ) or ( SMGWSS_041_leuD ) PROTEIN_ASSOCIATION: ( 3-isopropylmalate dehydratase large subunit ) or ( 3-isopropylmalate dehydratase small subunit (Isopropylmalate isomerase) (Alpha-IPM isomerase) (IPMI)//3-ISOPROPYLMALISOM-RXN//3-isopropylmalate dehydratase ) PROTEIN_CLASS: 4.2.1.33 SUBSYSTEM: superpathway of leucine, valine, and isoleucine biosynthesis SUBSYSTEM: leucine biosynthesis SIDE: WATER GENERIC: false TYPE: small HOLE: false
49. Diaminopimelate epimerase: L,L-diaminopimelate => meso-diaminopimelate
   GENE_ASSOCIATION: ( SMGWSS_247_dapF ) PROTEIN_ASSOCIATION: ( diaminopimelate epimerase ) PROTEIN_CLASS: 5.1.1.7 SUBSYSTEM: lysine biosynthesis I SUBSYSTEM: superpathway of lysine, threonine and methionine biosynthesis I GENERIC: false TYPE: small HOLE: false
50. NA: all-trans-octaprenyl diphosphate + 1,4-dihydroxy-2-naphthoate => CO2 + diphosphate + demethylmenaquinone-8
   GENE_ASSOCIATION: ( SMGWSS_138_menA ) PROTEIN_ASSOCIATION: ( 1,4-dihydroxy-2-naphthoate octaprenyltransferase ) PROTEIN_CLASS: 2.5.1.- SUBSYSTEM: menaquinone biosynthesis SIDE: CARBON__45__DIOXIDE SIDE: PPI GENERIC: false TYPE: small HOLE: false
51. 3-isopropylmalate dehydratase: H2O + 2-isopropylmalate => H2O + isopropylmaleate
   GENE_ASSOCIATION: ( SMGWSS_042_leuC ) or ( SMGWSS_041_leuD ) PROTEIN_ASSOCIATION: ( 3-isopropylmalate dehydratase large subunit ) or ( 3-isopropylmalate dehydratase small subunit (Isopropylmalate isomerase) (Alpha-IPM isomerase) (IPMI)//3-ISOPROPYLMALISOM-RXN//3-isopropylmalate dehydratase ) PROTEIN_CLASS: 4.2.1.33 SUBSYSTEM: superpathway of leucine, valine, and isoleucine biosynthesis SUBSYSTEM: leucine biosynthesis SIDE: WATER GENERIC: false TYPE: small HOLE: false
52. NA: L-glutamate γ-semialdehyde <=> pyrroline 5-carboxylate + H2O
   GENE_ASSOCIATION: NA PROTEIN_ASSOCIATION: NA PROTEIN_CLASS: NA SUBSYSTEM: arginine degradation I (arginase pathway) SIDE: WATER GENERIC: false TYPE: small HOLE: false
53. Dihydroxy-acid dehydratase: 2,3-dihydroxy-isovalerate => H2O + 2-keto-isovalerate
   GENE_ASSOCIATION: ( SMGWSS_265_ilvD ) PROTEIN_ASSOCIATION: ( dihydroxy-acid dehydratase ) PROTEIN_CLASS: 4.2.1.9 SUBSYSTEM: superpathway of leucine, valine, and isoleucine biosynthesis SUBSYSTEM: valine biosynthesis SIDE: WATER GENERIC: false TYPE: small HOLE: false
54. 3-dehydroquinate synthase: 3-deoxy-D-arabino-heptulosonate-7-phosphate => 3-dehydroquinate + phosphate
   GENE_ASSOCIATION: ( SMGWSS_007_aroB ) PROTEIN_ASSOCIATION: ( 3-dehydroquinate synthase ) PROTEIN_CLASS: 4.2.3.4 SUBSYSTEM: chorismate biosynthesis SIDE: __124__Pi__124__ GENERIC: false TYPE: small HOLE: false
55. Anthranilate phosphoribosyltransferase: 5-phosphoribosyl 1-pyrophosphate + anthranilate => diphosphate + N-(5'-phosphoribosyl)-anthranilate
   GENE_ASSOCIATION: ( SMGWSS_124_trpG ) PROTEIN_ASSOCIATION: ( anthranilate phosphoribosyltransferase ) PROTEIN_CLASS: 2.4.2.18 SUBSYSTEM: tryptophan biosynthesis SIDE: PRPP SIDE: PPI GENERIC: false TYPE: small HOLE: false
56. Dihydrodipicolinate reductase: H+ + L-2,3-dihydrodipicolinate + NAD(P)H => tetrahydrodipicolinate + NAD(P)+
   GENE_ASSOCIATION: ( SMGWSS_177_dapB ) PROTEIN_ASSOCIATION: ( dihydrodipicolinate reductase ) PROTEIN_CLASS: 1.3.1.26 SUBSYSTEM: lysine biosynthesis I SUBSYSTEM: superpathway of lysine, threonine and methionine biosynthesis I SIDE: PROTON SIDE: NADH__45__P__45__OR__45__NOP SIDE: NAD__45__P__45__OR__45__NOP COFACTOR: NADH__45__P__45__OR__45__NOP COFACTOR: NAD__45__P__45__OR__45__NOP GENERIC: true TYPE: small HOLE: false
57. Anthranilate synthase: chorismate + L-glutamine => anthranilate + L-glutamate + pyruvate
   GENE_ASSOCIATION: ( SMGWSS_126_trpE ) or ( SMGWSS_125_trpD ) PROTEIN_ASSOCIATION: ( anthranilate synthase component I ) or ( anthranilate synthase component II ) PROTEIN_CLASS: 4.1.3.27 SUBSYSTEM: tryptophan biosynthesis SIDE: GLN SIDE: GLT SIDE: PYRUVATE GENERIC: false TYPE: small HOLE: false
58. NA: indole + L-serine => L-tryptophan + H2O
   GENE_ASSOCIATION: ( SMGWSS_122 ) or ( SMGWSS_121_trpA ) PROTEIN_ASSOCIATION: ( putative tryptophan synthase, beta subunit (trpB)/anthranilate isomerase activity of trpC (trpF) ) or ( Tryptophan synthase alpha chain//TRYPSYN-RXN//Tryptophan synthase ) PROTEIN_CLASS: 4.2.1.20 SUBSYSTEM: tryptophan biosynthesis SIDE: WATER GENERIC: false TYPE: small HOLE: false
59. indole-3-glycerol-phosphate synthase: 1-(o-carboxyphenylamino)-1'-deoxyribulose-5'-phosphate => indole-3-glycerol-phosphate + CO2 + H2O
   GENE_ASSOCIATION: ( SMGWSS_123_trpC ) PROTEIN_ASSOCIATION: ( indole-3-glycerol phosphate synthase activity of trpC ) PROTEIN_CLASS: 4.1.1.48 SUBSYSTEM: tryptophan biosynthesis SIDE: CARBON__45__DIOXIDE SIDE: WATER GENERIC: false TYPE: small HOLE: false
60. 3-phosphoshikimate 1-carboxyvinyltransferase: shikimate-3-phosphate + phosphoenolpyruvate => 5-enolpyruvyl-shikimate-3-phosphate + phosphate
   GENE_ASSOCIATION: ( SMGWSS_205_aroA ) PROTEIN_ASSOCIATION: ( 3-phosphoshikimate 1-carboxyvinyltransferase ) PROTEIN_CLASS: 2.5.1.19 SUBSYSTEM: chorismate biosynthesis SIDE: PHOSPHO__45__ENOL__45__PYRUVATE SIDE: __124__Pi__124__ GENERIC: false TYPE: small HOLE: false
61. Branched-chain amino acid aminotransferase: 2-ketoglutarate + L-leucine <=> L-glutamate + 2-ketoisocaproate
   GENE_ASSOCIATION: ( SMGWSS_098_ilvE ) PROTEIN_ASSOCIATION: ( branched-chain amino acid aminotransferase ) PROTEIN_CLASS: 2.6.1.42 SUBSYSTEM: superpathway of leucine, valine, and isoleucine biosynthesis SUBSYSTEM: leucine biosynthesis SIDE: _2__45__KETOGLUTARATE SIDE: GLT COFACTOR: _2__45__KETOGLUTARATE COFACTOR: GLT GENERIC: false TYPE: small HOLE: false
62. Dihydroxy-acid dehydratase: 2,3-dihydroxy-3-methylvalerate => 2-keto-3-methyl-valerate + H2O
   GENE_ASSOCIATION: ( SMGWSS_265_ilvD ) PROTEIN_ASSOCIATION: ( dihydroxy-acid dehydratase ) PROTEIN_CLASS: 4.2.1.9 SUBSYSTEM: superpathway of leucine, valine, and isoleucine biosynthesis SUBSYSTEM: isoleucine biosynthesis from threonine SUBSYSTEM: isoleucine biosynthesis I SIDE: WATER GENERIC: false TYPE: small HOLE: false
63. Argininosuccinate lyase: L-arginino-succinate => L-arginine + fumarate
   GENE_ASSOCIATION: ( SMGWSS_252_argH ) PROTEIN_ASSOCIATION: ( argininosuccinate lyase ) PROTEIN_CLASS: 4.3.2.1 SUBSYSTEM: arginine biosynthesis III SUBSYSTEM: arginine biosynthesis I SUBSYSTEM: arginine biosynthesis II (acetyl cycle) SIDE: FUM GENERIC: false TYPE: small HOLE: false
64. Glyceraldehyde 3-phosphate dehydrogenase (phosphorylating): D-glyceraldehyde-3-phosphate + NAD+ + phosphate <=> 1,3-diphosphateglycerate + NADH
   GENE_ASSOCIATION: ( SMGWSS_257_gapA ) PROTEIN_ASSOCIATION: ( glyceraldehyde 3-phosphate dehydrogenase ) PROTEIN_CLASS: 1.2.1.12 SIDE: NAD SIDE: __124__Pi__124__ SIDE: NADH COFACTOR: NAD COFACTOR: NADH GENERIC: false TYPE: small HOLE: false
65. Acetolactate synthase: 2-oxobutanoate + pyruvate => 2-aceto-2-hydroxy-butyrate + CO2
   GENE_ASSOCIATION: ( SMGWSS_264_ilvB ) or ( SMGWSS_263_ilvN ) PROTEIN_ASSOCIATION: ( putative acetolactate synthase large subunit ) or ( putative acetolactate synthase small subunit ) PROTEIN_CLASS: 2.2.1.6 SUBSYSTEM: superpathway of leucine, valine, and isoleucine biosynthesis SUBSYSTEM: isoleucine biosynthesis from threonine SUBSYSTEM: isoleucine biosynthesis I SIDE: PYRUVATE SIDE: CARBON__45__DIOXIDE GENERIC: false TYPE: small HOLE: false